A human gene variant entry

Variations:
mutations; OmimVar: 611466

Networks:
Lysosome biogenesis (nt06550)

Diseases:
Osteopetrosis (H00436)

The variant described above: PLKHM1 mutation
KEGG variant 9842v1, Homo sapiens
Type: Loss of function
Gene: PLEKHM1  pleckstrin homology domain-containing family M member 1 isoform 1

References:
Van Wesenbeeck L et al. Involvement of PLEKHM1 in osteoclastic vesicular transport and osteopetrosis in incisors absent rats and humans. J Clin Invest 117:919-30 (2007) doi:10.1172/JCI30328
